CIAO2B (family with sequence similarity 96, member B)
Signalling relations curated in SPIKE. Organism: Homo sapiens.

Interacts with: PHLDA3 (Y2H) [PMID 17145710, 17353931]; CIAO1 (Y2H) [PMID 16189514, 17145710]; MLF2 (Y2H) [PMID 17145710, 17353931]